scriptaid
Homo sapiens, Comparative Toxicogenomics Database, MeSH C410733

Scriptaid affects the expression of mRNA:
- ANAPC1, ANLN, CAV1, CCNB2, CCNE2, CCNJ, CD82, CDC6, CDK2AP1, CDK3, CDKN2D, CETN2, FOXN3, CKS1B, CST3, CTNNB1, CTSD, CTSO, DUSP6, E2F3, EIF4G2, EZR, F2R, FLT4, GAS1, ITGA6, ITGB1, KIF11, MMP13, MOS, MTSS1, NCAPD2, NCAPG, NDC80, NPM1, NR4A3, NRG1, NRP2, RAD51B, RGS2, SEPTIN3, SERPINE1, SESN3, STAG2, SYK, TGFA, THBS1, TIMP2, TIMP4, TPTE2 (PMID 18813790)
- NQO1 (PMID 21319187)

Scriptaid results in increased expression of mRNA:
- ATP1B1, CEMIP2, DMXL1, EAF2, FAM117A, HIP1, IFI6, INPP5F, JARID2, MXI1, MYBL1, NEU1, POTEM, PSD3, RGL1, RNF24, SESN3, SGTB, SMIM14, TBC1D16, TENT4B, TMCC2, TNFRSF19 (PMID 33770205)
- GCLC, HMOX1, NR4A1, RARB (PMID 21319187)

Scriptaid results in decreased expression of mRNA:
- FAM217B, GPR183, INO80D, JADE2, MSL1, NRROS, PYM1, RBM22, RWDD3, ZBTB1, ZNF282 (PMID 33770205)

Scriptaid results in increased cleavage of protein:
- CASP3 (PMID 21319187)

Scriptaid affects the localization of protein:
- NR4A1 (PMID 21319187)

Scriptaid results in increased expression of protein:
- NR4A1 (PMID 21319187)

Interactions in context:
- NR4A1 protein promotes the reaction [scriptaid results in increased cleavage of CASP3 protein] (PMID 21319187)
- [[Decitabine co-treated with scriptaid] affects the methylation of CDKN2A promoter] which affects the expression of CDKN2A mRNA (PMID 18813790, 18813790)
- [Fenretinide co-treated with scriptaid] results in increased expression of GCLC mRNA (PMID 21319187)
- scriptaid promotes the reaction [Fenretinide results in increased expression of HMOX1 mRNA] (PMID 21319187)
- [Fenretinide co-treated with scriptaid] results in decreased expression of NQO1 mRNA (PMID 21319187)
- [Fenretinide co-treated with scriptaid] affects the localization of NR4A1 protein (PMID 21319187)
- Fenretinide promotes the reaction [scriptaid results in increased expression of NR4A1 mRNA] (PMID 21319187)
- Fenretinide promotes the reaction [scriptaid results in increased expression of NR4A1 protein] (PMID 21319187)
- RARB protein promotes the reaction [Fenretinide promotes the reaction [scriptaid results in increased expression of NR4A1 protein]] (PMID 21319187)
- RARB protein promotes the reaction [scriptaid results in increased expression of NR4A1 protein] (PMID 21319187)
- Fenretinide promotes the reaction [scriptaid results in increased expression of RARB mRNA] (PMID 21319187)
- scriptaid promotes the reaction [Fenretinide results in increased expression of RARB mRNA] (PMID 21319187)

Effects on cell and tissue processes:
- scriptaid results in decreased histone deacetylase activity, in Spleen, Cell Line (PMID 33770205)
- scriptaid results in increased negative regulation of histone deacetylase activity, in HCT116 Cells (PMID 25699604)
